PITPNC1 (phosphatidylinositol transfer protein, cytoplasmic 1)
Signalling relations curated in SPIKE. Organism: Homo sapiens.

- Upstream: CREB1 activates (+) PITPNC1 by transcription regulation. CREB1 TF target genes [Sherman 2010, PMID 20864035]
- Interacts with: AGTRAP (IP) [PMID 16189514]